Reaction: garbanzol + H(+) + NADPH = NADP(+) + 5-Deoxyleucopelargonidin
Mass and charge balanced.
Compounds:
- garbanzol (MNXM1368659; chebi:27587), C15H12O5, charge 0, SMILES O=C1C2=CC=C(O)C=C2O[C@H](C2=CC=C(O)C=C2)[C@H]1O
- H(+) (MNXM1; mnx:PROTON), H, charge 1, SMILES [H+]
- NADPH (MNXM738702; chebi:57783), C21H26N7O17P3, charge -4, SMILES NC(=O)C1=CN([C@@H]2O[C@H](COP(=O)([O-])OP(=O)([O-])OC[C@H]3O[C@@H](N4C=NC5=C4N=CN=C5N)[C@H](OP(=O)([O-])[O-])[C@@H]3O)[C@@H](O)[C@H]2O)C=CC1
- NADP(+) (MNXM5; chebi:58349), C21H25N7O17P3, charge -3, SMILES NC(=O)C1=CC=C[N+]([C@@H]2O[C@H](COP(=O)([O-])OP(=O)([O-])OC[C@H]3O[C@@H](N4C=NC5=C4N=CN=C5N)[C@H](OP(=O)([O-])[O-])[C@@H]3O)[C@@H](O)[C@H]2O)=C1
- 5-Deoxyleucopelargonidin (MNXM6919; chebi:80488), C15H14O5, charge 0, SMILES OC1=CC=C([C@H]2OC3=CC(O)=CC=C3[C@H](O)[C@@H]2O)C=C1

The same reaction in each source database:
- KEGG: 5-Deoxyleucopelargonidin + NADP+ <=> Garbanzol + NADPH + H+
- ModelSEED: NADP + 5-Deoxyleucopelargonidin = NADPH + H+ + Garbanzol

Names: 5-deoxyleucopelargonidin:NADP+ 4-oxidoreductase; R07998; dihydroflavanol 4-reductase
EC numbers: 1.1.1.219 (dihydroflavanol 4-reductase)
Source identifiers: KEGG R07998, ModelSEED rxn07788
MetaNetX MNXR111581
